LYRM4-AS1 (Homo sapiens): relations recorded in Comparative Toxicogenomics Database

LYRM4-AS1 is affected by Aflatoxin B2 alpha [PMID 30157460]; aflatoxin B1 [PMID 30157460]; benzo[e]pyrene [PMID 30157460]; methapyrilene [PMID 30157460].